Cefoxitin
organism not stated, Comparative Toxicogenomics Database, MeSH D002440

Effects on cell and tissue processes:
- Cefoxitin results in increased cell chemotaxis (PMID 8875279)
